EC 1.16.99.1: [Co(II) methylated amine-specific corrinoid protein] reductase (BRENDA)
Synonyms: OdmC, RamA

Protein in Methanosarcina barkeri: ramA (B8Y445) [Ferguson 2009]
Natural substrates and products in Methanosarcina barkeri: ATP + a [Co(II) dimethylamine-specific corrinoid protein] + reduced acceptor + H2O -> ADP + phosphate + a [Co(I) dimethylamine-specific corrinoid protein] + acceptor [Ferguson 2009]; ATP + a [Co(II) methylamine-specific corrinoid protein] + reduced acceptor + H2O -> ADP + phosphate + a [Co(I) methylamine-specific corrinoid protein] + acceptor [Ferguson 2009]; ATP + a [Co(II) trimethylamine-specific corrinoid protein] + reduced acceptor + H2O -> ADP + phosphate + a [Co(I) trimethylamine-specific corrinoid protein] + acceptor [Ferguson 2009]
Substrates and products in Methanosarcina barkeri: reaction takes place under nitrogen in the absence of hydrogen, but only if Ti(III)-citrate is maintained. Presence of ATP is absolutely required [Ferguson 2009]
Cofactors in Methanosarcina barkeri: 4Fe-4S-center (RamA possesses a C-terminal ferredoxin-like domain capable of binding two tetranuclear iron-sulfur proteins) [Ferguson 2009]
Function in Methanosarcina barkeri: physiological function (RamA is required for in vitro ATP-dependent reductive activation of methylamine:CoM methyl transfer from monomethylamine, dimethylamine, or trimethylamine. In the absence of the methyltransferases, RamA mediates the ATP-dependent reductive activation of Co(II) corrinoid to the Co(I) state for the monomethylamine corrinoid protein, MtmC) [Ferguson 2009]
Subunits in Methanosarcina barkeri: monomer (1 * 71000, SDS-PAGE) [Ferguson 2009]
Molecular weight in Methanosarcina barkeri: 71000 Da (gel fitlration) [Ferguson 2009]
Renaturation in Methanosarcina barkeri: purification from cell-free extract in a Coy anaerobic chamber containing 98% N2 and 2% H2 [Ferguson 2009]
Names used in Methanosarcina barkeri: RamA [Ferguson 2009]

Protein in Acetobacterium dehalogenans: odmC (B8R2M5) [BRENDA reference 762344]
Natural substrates and products in Acetobacterium dehalogenans: ATP + a [Co(II) dimethylamine-specific corrinoid protein] + reduced acceptor + H2O -> ADP + phosphate + a [Co(I) dimethylamine-specific corrinoid protein] + acceptor [BRENDA reference 762344]; ATP + a [Co(II) methylamine-specific corrinoid protein] + reduced acceptor + H2O -> ADP + phosphate + a [Co(I) methylamine-specific corrinoid protein] + acceptor [BRENDA reference 762344]; ATP + a [Co(II) trimethylamine-specific corrinoid protein] + reduced acceptor + H2O -> ADP + phosphate + a [Co(I) trimethylamine-specific corrinoid protein] + acceptor [BRENDA reference 762344]
Function in Acetobacterium dehalogenans: physiological function (enzyme activates methyltrophic corrinoid proteins by reducing cobalt(II) back to cobalt(I). The transfer of electrons to the corrinoid as the electron-accepting site is achieved by increasing the potential of the corrinoid cofactor from -530 mV to -250 mV. The first 50 to 100 mV of the shift of the redox potential are caused by the interaction of nucleotide-bound enzyme with the corrinoid protein or its cofactor. The remaining 1500-200 mV have to be overcome by the chemical energy of ATP hydrolysis) [BRENDA reference 762344]
Names used in Acetobacterium dehalogenans: OdmC [BRENDA reference 762344]

References:
[Ferguson 2009] Ferguson, T.; Soares, J.; Lienard, T.; Gottschalk, G.; Krzycki, J. RamA, a protein required for reductive activation of corrinoid-dependent methylamine methyltransferase reactions in methanogenic archaea (2009), J. Biol. Chem., 284, 2285-2295 .
[BRENDA reference 762344] BRENDA reference 762344